Reaction: Glycogen = 1 4 alpha D Glucosyl n
Not balanced or not checked.
Compounds:
- Glycogen (MNXM738130; biggM:glycogen), C24H42O21, charge 0, SMILES OCC1OC(OC2C(CO)OC(OC3C(CO)OC(OC4C(CO)OC(O)C(O)C4O)C(O)C3O)C(O)C2O)C(O)C(O)C1O
- 1 4 alpha D Glucosyl n (MNXM91761; biggM:14glun)

The same reaction in each source database:
- BiGG: Glycogen C6H10O5 = 1 4 alpha D Glucosyl n C6H12O6

Names: 1 4 alpha glucan branching enzyme

Source identifiers: BiGG GBEZY
MetaNetX MNXR144959
